EBF1: innate immunity interactions
Curated in InnateDB. Organism: Homo sapiens.

- IKZF1 interacts with EBF1 (physical association; EBF1 dna). chromatin immunoprecipitation assay, epithelial cell of lung, lung adenocarcinoma cell line, PMID 24522918